The bacterial PTS
The oligomerization state of bacterial enzyme I (EI) determines EI's allosteric stimulation or competitive inhibition by α-ketoglutarate. Trang T. Nguyen, et al. J Biol Chem. 2018 Feb 16;293(7):2631-2639. PMC5818175, F1

The bacterial PTS. a, diagram of the E. coli PTS. The first two steps are common to all branches of the pathway. Thereafter, the pathway splits into four sugar-specific classes: glucose, mannitol, mannose, and lactose/chitobiose. Blue, EI; pink, HPr; red, enzyme IIA; orange, enzyme IIB; yellow, enzyme IIC/enzyme IID. EIIC/EIID enzymes are shown in a lipid bilayer. The phosphorylated site is indicated by P. b, schematic summary of the conformational equilibria of EI during its catalytic cycle. The EIN domain is colored blue, the EIC domain is colored red, and PEP is colored green. Equilibrium constants reported in previous research articles (, ) are shown. KDFree and KDBound are the equilibrium dissociation constants for dimerization in the absence and in the presence of saturating concentrations of Mg2+ and PEP, respectively.
